Ligand: ranitidine
Type: synthetic organic, approved drug

Targets:
- H2 receptor [Hrh2] (antagonist; pKi 6.2; rat; PMID 9384502)
- H2 receptor [HRH2] (antagonist, selective; pKi 7.1; human; PMID 7921611)